KBTBD13: pathway-derived functional interactions
Reactome functional interaction network. Organism: Homo sapiens.

KBTBD13 is acted on by [catalysis] COPS2, COPS3, COPS4, COPS5, COPS6, COPS7A, COPS7B, COPS8, GPS1.
KBTBD13 is functionally linked, without direction, to [same complex, shared input] CAND1, CCDC22, COMMD1, NEDD8, UBE2M.
KBTBD13 is functionally linked, without direction, to [same complex] CUL3, RBX1.